Organism: Pseudomonas aeruginosa PAO1
Location: Cytoplasmic Membrane
General function: transport

Protein: probable permease of ABC sugar transporter (PA3188); also called gltG